Caption: Role of oxidative signal inducible 1 (OXI1) in retrograde signaling in mature mesophyll cells. OXI1 in response to reactive oxygen species (ROS) induces biosynthesis of jasmonic acid (JA) and induces programmed cell death (PCD) through MPK11/MPK13-mediated pathway. JA induces expression of ICS1. Crosstalk between SA and JA along with endoplasmic reticulum (ER)-associated proteins DEFENDER AGAINST CELL DEATH (DAD1)/DAD2 regulates expression of OXI1. Dotted lines represent pathways which lack experimental evidence or exact nature of indicated regulation is still unknown.
Paper: Retrograde Signaling: Understanding the Communication between Organelles. Jakub Mielecki, et al. Int J Mol Sci. 2020 Sep;21(17):6173. PMC7503960, F1
Pathway figure: Role of oxidative signal inducible 1 (OXI1) in retrograde signaling in mature mesophyll cells
